Disease: Radio-Tartaglia syndrome
KEGG disease H02612
Category: Congenital malformation

Radio-Tartaglia syndrome (RATARS) is a syndromic neurodevelopmental disorder characterized by intellectual disability, hypotonia, behavior abnormalities, multiple congenital anomalies, and facial dysmorphisms. Truncating SPEN mutations have been reported in affected individuals. SPEN encodes a large protein that functions as a transcriptional repressor through interactions with other repressors and chromatin-remodeling complexes.

## Genes
  SPEN (spen family transcriptional repressor)

## Classification
  Human diseases in ICD-11 classification > 20 Developmental anomalies > LD90  Conditions with disorders of intellectual development as a relevant clinical feature

## Cross-references
  ICD-11: LD90.Y
  OMIM: 619312

## References
  Radio FC et al. SPEN haploinsufficiency causes a neurodevelopmental disorder overlapping proximal 1p36 deletion syndrome with an episignature of X chromosomes in females. Am J Hum Genet 108:502-516 (2021) doi:10.1016/j.ajhg.2021.01.015
